Organism: Homo sapiens

Complexes listed under this subunit:
Interleukin-17B complex: [this subunit] x2 [ComplexPortal; PMID 32373132, 31745337, 30770417, 28254169, 14755292]

Subunit: IL17B